Pathway: pentose phosphate pathway
Organism: Shigella dysenteriae serotype 1 (strain Sd197)

Class: Carbohydrate degradation

Sub-pathway: D-ribose 5-phosphate from D-ribulose 5-phosphate (non-oxidative stage)
Step 1 of 1: Ribose-5-phosphate isomerase A, gene rpiA (SDY_3168), UniProt Q32BX5, EC 5.3.1.6
  aldehydo-D-ribose 5-phosphate = D-ribulose 5-phosphate [RHEA:14657]
  Evidence for the pathway: by sequence model

Sub-pathway: D-glyceraldehyde 3-phosphate and beta-D-fructose 6-phosphate from D-ribose 5-phosphate and D-xylulose 5-phosphate (non-oxidative stage)
Step 2 of 3: Transaldolase, gene tal (SDY_0008), UniProt Q32KB0, EC 2.2.1.2
  D-sedoheptulose 7-phosphate + D-glyceraldehyde 3-phosphate = D-erythrose 4-phosphate + beta-D-fructose 6-phosphate [RHEA:17053]
  Location: Cytoplasm
  Function: Transaldolase involved in the non-oxidative phase in the pentose phosphate pathway. Catalyzes the reversible conversion of sedoheptulose-7-phosphate and D-glyceraldehyde 3-phosphate into erythrose-4-phosphate and beta-D-fructose 6-phosphate. Transaldolase is important for the balance of metabolites in the pentose-phosphate pathway.
  Evidence for the pathway: by sequence model

Sub-pathway: D-ribulose 5-phosphate from D-glucose 6-phosphate (oxidative stage)
Step 2 of 3: 6-phosphogluconolactonase, gene pgl (SDY_2011), UniProt Q32EZ9, EC 3.1.1.31
  6-phospho-D-glucono-1,5-lactone + H2O = 6-phospho-D-gluconate + H(+) [RHEA:12556]
  Function: Catalyzes the hydrolysis of 6-phosphogluconolactone to 6-phosphogluconate.
  Evidence for the pathway: by sequence model
